IMP biosynthesis via salvage pathway in Methanococcoides burtonii (strain DSM 6242 / NBRC 107633 / OCM 468 / ACE-M)

Class: Purine metabolism

Sub-pathway: IMP from hypoxanthine
Step 1 of 1: Hypoxanthine/guanine phosphoribosyltransferase, gene hpt (Mbur_1435), UniProt Q12W31, EC 2.4.2.8
  IMP + diphosphate = hypoxanthine + 5-phospho-alpha-D-ribose 1-diphosphate [RHEA:17973]
  GMP + diphosphate = guanine + 5-phospho-alpha-D-ribose 1-diphosphate [RHEA:25424]
  Location: Cytoplasm
  Evidence for the pathway: by sequence model
